MNXR170762: reaction in the MetaNetX namespace

Reaction: a uridine in mRNA = a pseudouridine in mRNA
Not balanced or not checked.

The same reaction in each source database:
- Rhea 56644: a uridine in mRNA = a pseudouridine in mRNA
